Pathway figure: Specificity of reactive oxygen signaling
Paper: Reactive oxygen species–post translational modifications–central carbon metabolism regulatory loop: coordination of redox homeostasis and carbon flux allocation in plants under abiotic stress. Linfeng Bao, et al. Front Plant Sci. 2025;16(NA). PMC12515812, F3

Caption: Specificity of reactive oxygen signaling. (A) ROS signals communicate through RBOHD, and other signaling pathways are transmitted in cells. (B) ROS signals communicate with other signaling pathways through RBOHD to spread between cells. (C) Post-translational modification sites on RBOHD. RBOHD, Respiratory burst oxidase homolog protein D; H2O2, Hydrogen peroxide; SOD, Superoxide dismutase; PA, Phosphatidic acid; AQP, Aquaporin. In Figure 3, Arabidopsis RBOHD uses the AF–Q9FIJ0–F1–v4 AlphaFold prediction model as a reference (https://alphafold.ebi.ac.uk/entry/Q9FIJ0), while Arabidopsis thaliana Polyubiquitin 4 uses AlphaFold prediction model AF–P0CH32–F1–v4 (https://alphafold.ebi.ac.uk/entry/P0CH32); for example, modify the site with a PyMOL software tag
